Menaquinone biosynthesis in Rickettsia akari (strain Hartford)

Class: Quinol/quinone metabolism

Sub-pathway: menaquinol from 1,4-dihydroxy-2-naphthoate
Step 2 of 2: Ubiquinone/menaquinone biosynthesis C-methyltransferase UbiE, gene ubiE (A1C_05265), UniProt A8GPI0, EC 2.1.1.163, 2.1.1.201
  a 2-demethylmenaquinol + S-adenosyl-L-methionine = a menaquinol + S-adenosyl-L-homocysteine + H(+) [RHEA:42640]
  a 2-methoxy-6-(all-trans-polyprenyl)benzene-1,4-diol + S-adenosyl-L-methionine = a 5-methoxy-2-methyl-3-(all-trans-polyprenyl)benzene-1,4-diol + S-adenosyl-L-homocysteine + H(+) [RHEA:28286]
  Evidence for the pathway: by sequence model
